TrpR regulon
Shewanella halifaxensis HAW-EB4, RegPrecise 3

Biological process: Aromatic amino acid metabolism
Effector: Tryptophan
Regulator family: TrpR
Regulator locus tag: Shal_1111
Regulog: TrpR - Shewanellaceae
Regulator type: Transcription factor
Regulation mode: repressor
Size: 3 genes in 2 operons
Method: comparative genomics reconstruction; positions are relative to the first gene's start codon

Regulated operons:
Operon trpR
  Site: CGTAATGACGCACTAGTACG at -47 (score 5.1)
  trpR (Shal_1111): Trp operon repressor
Operon aroF-tyrA
  Site: TGTAATGGTGTACCGTTACG at -134 (score 6.3)
  aroF (Shal_1101): 2-keto-3-deoxy-D-arabino-heptulosonate-7-phosphate synthase (EC 2.5.1.54)
  tyrA (Shal_1102): Chorismate mutase I (EC 5.4.99.5) / Cyclohexadienyl dehydrogenase (EC 1.3.1.12)(EC 1.3.1.43)
